Curated chemical-gene interactions, Comparative Toxicogenomics Database
Organism: Bos taurus

Effects on cell and tissue processes:
- [the compound binds to TEMPO] inhibits the reaction [MPO protein results in increased reactive nitrogen species metabolic process], in Aorta, Endothelial Cells, Cells, Cultured (PMID 34085520)
- [the compound binds to TEMPO] inhibits the reaction [[MPO protein results in increased reactive nitrogen species metabolic process] which results in increased abundance of 3-nitrotyrosine], in Aorta, Endothelial Cells, Cells, Cultured (PMID 34085520)

Compound: Cadaverine (MeSH D002103)
